2-nitrotoluene degradation (MetaCyc pathway; reactions matched in BKMS-react)

- 2-hydroxy-6-oxohepta-2,4-dienoate hydrolase (EC 3.7.1.25): (2Z,4E)-2-hydroxy-6-oxohepta-2,4-dienoate + H2O = (2Z)-2-hydroxypenta-2,4-dienoate + acetate
   note: natural substrates
   ids: MetaCyc 2-OH-6-OXOHEPTA-2-4-DIENOATE-HYDR-RXN; BRENDA BR52750
- nitroarene dioxygenase (EC 1.14.12.23): 2-nitrotoluene + NADH + O2 = 3-methylcatechol + nitrite + NAD+
   note: natural substrates
   ids: MetaCyc RXN-8819; BRENDA BS433217
-  (EC 1.13.11); 3-carboxyethylcatechol 2,3-dioxygenase (EC 1.13.11.16) [Escherichia coli K-12 mhpB]; catechol 2,3-dioxygenase (EC 1.13.11.2) [Bacillus subtilis subsp. subtilis str. 168 catE]; biphenyl-2,3-diol 1,2-dioxygenase (EC 1.13.11.39); 1,2-dihydroxynaphthalene dioxygenase (EC 1.13.11.56): 3-methylcatechol + O2 = 2-hydroxy-6-oxohepta-2,4-dienoate
   note: natural substrates
   ids: KEGG R04089; MetaCyc CATECHOL-2-3-DIOXYGENASE-RXN; SABIO-RK 3817; BRENDA BS260802,BS422529
Gene names in square brackets are Swiss-Prot proteins with that EC number.